Regulated operon: yxjG
Organism: Bacillus subtilis 168
Source: DBTBS 4.1

Genes
Genes Synonyms Direction Genome position Function COG ID
yxjG
+ 3999350..4000486 COG0620E

Operon evidence: Northern blotting (1.5 kb transcript)
Reference: Yoshida K, et al. (2000), Grundy FJ & Henkin TM (1998)

Promoters

No Data

Terminator

Terminator sequence Absolute position Position from stop codon Free energy [kcal/mol] Downstream of
AAAAACACACTTGATTCCCTAGCGGAGCAAGTGTGTTTTTTATGTCATTG
     >>>>>>>>>>>>>     <<<<<<<<<<<<
4000500..4000529
14..43
-17.1
yxjG
